MAN1A1 (Homo sapiens): relations recorded in Comparative Toxicogenomics Database
Gene-to-gene relations here were derived automatically, often by joining two papers through a shared chemical. They need not mean that one gene acts on the other.

MAN1A1 has its expression controlled by NOG [PMID 27188386]; PIK3CA [PMID 20453058]; TGFB1 [PMID 30165855].
MAN1A1 is affected by 17beta-estradiol [PMID 21185374, 30165855]; 17beta-hydroxy-17-methylestra-4,9,11-trien-3-one [PMID 17010675]; 2,2',4,4'-Tetrabromodiphenyl ether [PMID 31675489]; 2,3,7,8-tetrachlorodibenzodioxine [PMID 17555868, 33387578]; 2,4,6-tribromophenol [PMID 31675489]; 3,3',5,5'-tetrabromobisphenol A [PMID 31675489]; 5-fluorouracil [PMID 16510598]; 8-Br-cAMP [PMID 22079614]; Arsenic Trioxide [PMID 15761015]; CGP 52608 [PMID 28238834]; Lactic Acid [PMID 30851411]; aflatoxin B1 [PMID 22100608, 27153756, 33354967]; all-trans-retinoic acid [PMID 21934132]; aristolochic acid A [PMID 33212167]; benzo[a]pyrene [PMID 27901495, 32234424]; bicalutamide [PMID 15638997]; bisphenol A [PMID 29275510, 32145629]; bisphenol F [PMID 31601247]; cisplatin [PMID 27594783]; cyclosporin A [PMID 25562108]; dorsomorphin [PMID 27188386]; doxorubicin [PMID 29803840]; ethyl methanesulfonate [PMID 23649840]; isotretinoin [PMID 20436886]; lead(0) [PMID 28903495].
MAN1A1 is affected by mercury dibromide [PMID 26272509, 27188386]; methylisothiazolinone [PMID 31629900]; oxaliplatin [PMID 16510598]; p-chloromercuribenzoic acid [PMID 26272509, 27188386]; panobinostat [PMID 26272509, 27188386]; paracetamol [PMID 29067470]; phenylmercury acetate [PMID 26272509, 27188386]; potassium chromate [PMID 22714537]; quercetin [PMID 21632981]; rigosertib [PMID 22351695]; rotenone [PMID 29955902]; sodium arsenite [PMID 22714537, 29319823, 34032870]; trichostatin A [PMID 24935251, 26272509, 27188386]; valproic acid [PMID 23179753, 24383497, 24935251, 26272509, 27188386, 28001369]; vorinostat [PMID 18769122, 26272509, 27188386].
MAN1A1 is in a complex with RORA.